Pathway: chorismate biosynthesis
Organism: Chlorobium phaeovibrioides (strain DSM 265 / 1930) (Prosthecochloris vibrioformis (strain DSM 265))

Class: Metabolic intermediate biosynthesis

Sub-pathway: chorismate from D-erythrose 4-phosphate and phosphoenolpyruvate
Step 4 of 7: Shikimate dehydrogenase (NADP(+)), gene aroE (Cvib_0539), UniProt A4SDK2, EC 1.1.1.25
  shikimate + NADP(+) = 3-dehydroshikimate + NADPH + H(+) [RHEA:17737]
  Function: Involved in the biosynthesis of the chorismate, which leads to the biosynthesis of aromatic amino acids. Catalyzes the reversible NADPH linked reduction of 3-dehydroshikimate (DHSA) to yield shikimate (SA).
  Evidence for the pathway: by sequence model
Step 5 of 7: Shikimate kinase, gene aroK (Cvib_1225), UniProt A4SFH8, EC 2.7.1.71
  shikimate + ATP = 3-phosphoshikimate + ADP + H(+) [RHEA:13121]
  Cofactors: Mg(2+)
  Location: Cytoplasm
  Evidence for the pathway: by sequence model
Step 6 of 7: 3-phosphoshikimate 1-carboxyvinyltransferase, gene aroA (Cvib_0349), UniProt A4SD12, EC 2.5.1.19
  3-phosphoshikimate + phosphoenolpyruvate => 5-O-(1-carboxyvinyl)-3-phosphoshikimate + phosphate [RHEA:21256]
  Location: Cytoplasm
  Evidence for the pathway: by sequence model
Step 7 of 7: Chorismate synthase, gene aroC (Cvib_1253), UniProt A4SFK6, EC 4.2.3.5
  5-O-(1-carboxyvinyl)-3-phosphoshikimate = chorismate + phosphate [RHEA:21020]
  Cofactors: FMNH2
  Evidence for the pathway: by sequence model
